Possible Homo sapiens genes, matched automatically to the figure's text: EED, NSMAF, TNF, SLC17A5, TNFRSF1A, SMPD3

Caption: EED is the missing link that couples TNF-R1 to nSMase2. The scheme depicts the proposed role of EED in the N-SMase pathway. Activation of TNF-R1 in response to TNF induces translocation of EED from the nucleus to the plasma membrane, where it binds to RACK1 and becomes part of the TNF-R1•FAN•RACK1 complex. Concurrently, EED binds to the catalytic C-terminal domain of nSMase2, which is more freely accessible than the tightly membrane-integrated N-terminal region. This interaction physically links nSMase2 to the TNF-R1•FAN•RACK1•EED complex, resulting in activation of nSMase2. Subsequently, nSMase2 is deactivated by EED-independent mechanisms. The membrane topology of nSMase2, including the palmitoylation clusters (P) and the two N-terminal hydrophobic segments (HS1, HS2) is adapted from ref. .
Paper: The Polycomb group protein EED couples TNF receptor 1 to neutral sphingomyelinase. Stephan Philipp, et al. Proc Natl Acad Sci U S A. 2010 Jan 19;107(3):1112-1117. PMC2824292, Fig. 6
Pathway figure: EED is the missing link that couples TNF-R1 to nSMase2
